Text mining of the figure suggests these Mus musculus genes: sb, Lum, Apk

Caption: The mechanisms of protection against enteroinvasive bacteria (Salmonella and Shigella). In the case of Salmonella, there is a decrease in the activation of the small GTPase pathway and consequently a decrease in the number of intracellular bacteria and the maintence of tight junctions. Saccharomyces boulardii CNCM I-745 also induces inhibition of mitogen-activated protein kinases and NF-κB activation pathways that are involved in interleukin 8 synthesis. And finally, a direct effect of S. boulardii CNCM I-745 on bacteria with the modification of their motility and the adhesion of Salmonella to S. boulardii CNCM I-745. IL-8: Interleukin 8; MAPK: Mitogen-activated protein kinase; Sb: Saccharomyces boulardii CNCM I-745.
Paper: Diversity of Saccharomyces boulardii CNCM I-745 mechanisms of action against intestinal infections. Dorota Czerucka, et al. World J Gastroenterol. 2019 May 14;25(18):2188-2203. PMC6526157, Figure 5
Pathway figure: Mechanisms of protection against enteroinvasive bacteria (Salmonella and Shigella)
